MNXR148994: urocortisol:NADP+ oxidoreductase (B-specific)

Reaction: H(+) (MNXM1) + 5beta-dihydrocortisol (MNXM735117) + NADPH (MNXM738702) = NADP(+) (MNXM5) + tetrahydrocortisol (MNXM735651)
Mass and charge balanced.
Compounds:
- H(+) (MNXM1; mnx:PROTON), H, charge 1, SMILES [H+]
- 5beta-dihydrocortisol (MNXM735117; chebi:732), C21H32O5, charge 0, SMILES C[C@]12CCC(=O)C[C@H]1CC[C@@H]1[C@@H]2[C@@H](O)C[C@@]2(C)[C@H]1CC[C@]2(O)C(=O)CO
- NADPH (MNXM738702; chebi:57783), C21H26N7O17P3, charge -4, SMILES NC(=O)C1=CN([C@@H]2O[C@H](COP(=O)([O-])OP(=O)([O-])OC[C@H]3O[C@@H](N4C=NC5=C4N=CN=C5N)[C@H](OP(=O)([O-])[O-])[C@@H]3O)[C@@H](O)[C@H]2O)C=CC1
- NADP(+) (MNXM5; chebi:58349), C21H25N7O17P3, charge -3, SMILES NC(=O)C1=CC=C[N+]([C@@H]2O[C@H](COP(=O)([O-])OP(=O)([O-])OC[C@H]3O[C@@H](N4C=NC5=C4N=CN=C5N)[C@H](OP(=O)([O-])[O-])[C@@H]3O)[C@@H](O)[C@H]2O)=C1
- tetrahydrocortisol (MNXM735651; chebi:28320), C21H34O5, charge 0, SMILES C[C@]12CC[C@@H](O)C[C@H]1CC[C@@H]1[C@@H]2[C@@H](O)C[C@@]2(C)[C@H]1CC[C@]2(O)C(=O)CO
EC numbers: 1.1.1.50 (3alpha-hydroxysteroid 3-dehydrogenase (Si-specific))

The same reaction in each source database:
- KEGG R04833 (urocortisol:NADP+ oxidoreductase (B-specific)): Urocortisol + NADP+ <=> Dihydrocortisol + NADPH + H+
- SABIO-RK 4478: NADP+ + Urocortisol = H+ + NADPH + 11beta,17alpha,21-Trihydroxy-5beta-pregnane-3,20-dione
- ModelSEED rxn03303 (Urocortisol:NADP+ oxidoreductase (B-specific); R04833): NADP + Urocortisol = NADPH + H+ + 5beta-Pregnane-11beta,17alpha,21-triol-3,20-dione
